Published model iCR744: Vitamins and Cofactor Biosynthesis
Organism: an organism that the file does not name
6 reactions and 4 genes.
The model file names no subsystems; reactions are grouped by the subsystem or pathway that their identifiers have in BiGG, VMH, KEGG or MetaCyc, so a group may be only a fragment of its pathway.

1. adenosylcobinamide-phosphate synthase (ADCPS2), EC 6.3.1.10
   1ap2olp + adcobhex + atp => adcobap + adp + h + pi  (cytoplasm)
   Genes: Rfer_2616

2. Cob(II)yrinate a,c-diamide synthase (glutamine-hydrolysing) (CYRDAS)
   4 atp + 2 cobrnt + 4 gln-L + 2 h2o => 4 adp + 2 co2dam + 4 glu-L + 2 h + 2 ppi  (cytoplasm)
   Genes: Rfer_2624

3. hydroxymethylpyrimidine kinase (CTP) (HMPK2)
   4ahmmp + ctp => 4ampm + cdp + h  (cytoplasm)
   Genes: Rfer_2470

4. hydroxymethylpyrimidine kinase (UTP) (HMPK3)
   4ahmmp + utp => 4ampm + h + udp  (cytoplasm)
   Genes: Rfer_2470

5. hydroxymethylpyrimidine kinase (GTP) (HMPK4)
   4ahmmp + gtp => 4ampm + gdp + h  (cytoplasm)
   Genes: Rfer_2470

6. sirohydrochlorin cobaltochelatase (SHCHCC), EC 4.99.1.3
   cobalt2 + 0.5 nad + shcl => copre2 + 2.5 h + 0.5 nadh  (cytoplasm)
   Genes: Rfer_2113